ACKR1
Organism: Homo sapiens
Protein name: Atypical chemokine receptor 1

Receptors in cell-cell communication lists:
1. CCR5 (C-C chemokine receptor type 5): listed by Cellinker (via LIANA)